KIR2DL5B (Homo sapiens): relations recorded in Comparative Toxicogenomics Database

KIR2DL5B is affected by amiodarone [PMID 19774075].